One subsystem of Yilmaz2016 - Genome scale metabolic model - Caenorhabditis elegans (iCEL1273) (BioModels MODEL1604210000), a genome-scale metabolic model of Caenorhabditis elegans: 1 reaction.

Boundary reactions, cytosol, leaves the system: D-Fructose 2,6-bisphosphate.

Subsystem: Glycolysis / Gluconeogenesis (indirect)